FPR3 (SGD:S000004539)
Organism: Saccharomyces cerevisiae S288C
Type: Gene Ontology causal activity model

Annotated activities:
- FPR3 has macrolide binding [direct assay: PMID 7925954]
- FPR3 acts in nucleosome assembly [direct assay: PMID 24297734]
- FPR3 acts in meiotic recombination checkpoint signaling [direct assay: PMID 16179256]
- FPR3 has peptidyl-prolyl cis-trans isomerase activity [direct assay: PMID 8051210]
Other statements:
- FPR3 (located in nucleolus) [direct assay: PMID 8051210]